acetyl-CoA fermentation to butanoate

Source: MetaCyc pathway diagram

Processes:
1. 2 acetyl-CoA <=> coenzyme A + acetoacetyl-CoA
   catalysed by: acetoacetyl-CoA thiolase; acetyl-CoA C-acetyltransferase; BktB; MvaE (inhibited by coenzyme A); cytosolic acetyl-CoA acetyltransferase; Erg10; acetyl-CoA acetyltransferase; PhbA; Thl (inhibited by iodoacetamide, coenzyme A, 5,5'-dithio-bis-2-nitrobenzoate, butanoyl-CoA, ATP); PhaA; AtoB (inhibited by acetoacetyl-CoA); mitochondrial acetyl-CoA acetyltransferase (needs or is activated by K+ [mitochondrial matrix], Na+ [mitochondrial matrix])
2. H+ + NADPH + acetoacetyl-CoA => NADP+ + (3R)-3-hydroxybutanoyl-CoA
   catalysed by: PhaB; PhbB; 3-hydroxybutyryl-CoA dehydrogenase (inhibited by p-chloromercuribenzoate)
3. (3R)-3-hydroxybutanoyl-CoA => crotonyl-CoA + H2O
   catalysed by: PaaZ
4. crotonyl-CoA + a reduced electron-transfer flavoprotein <=> H+ + an oxidized electron-transfer flavoprotein + butanoyl-CoA
   catalysed by: Bcd; SCAD; butyryl-CoA dehydrogenase
5. acetate + butanoyl-CoA <=> acetyl-CoA + butanoate
   catalysed by: acetate CoA-transferase
6. acetyl-CoA + phosphate <=> coenzyme A + acetyl phosphate
   catalysed by: phosphotransacetylase; phosphate acetyltransferase; Pta; PduL; Pta (needs or is activated by Mg2+, ammonium chloride) (inhibited by ammonium sulfate); Pta [plasma membrane] (needs or is activated by K+ [plasma membrane]) (inhibited by phosphate [plasma membrane], sulfate [plasma membrane], arsenate [plasma membrane], Na+ [plasma membrane]); Pta (needs or is activated by K+, ammonium) (inhibited by Na+); EutD (needs or is activated by pyruvate); Cre09.g396650.t1.1 [chloroplast]; Pta (needs or is activated by phosphoenolpyruvate, pyruvate) (inhibited by pyruvate, ADP, NADPH, NADH, phosphoenolpyruvate, ATP)
7. ADP + acetyl phosphate <=> ATP + acetate
   catalysed by: AckA (needs or is activated by Mn2+) (inhibited by p-hydroxymercuribenzoate, Hg2+); acetate kinase; AckA; 129982 [chloroplast]; Ack (needs or is activated by Mg2+) (inhibited by diethylpyrocarbonate, phenylglyoxal); AckA (needs or is activated by Mg2+) (inhibited by p-chloromercuribenzoate); EutQ; PurT; acetate kinase (needs or is activated by Mg2+); EutP

Identifier: PWY-5676
